Sorbose (cpd01031) in ModelSEED biochemistry

formula C6H12O6, charge 0, mass 180.0; SMILES O=C(CO)[C@H](O)[C@@H](O)[C@H](O)CO; InChIKey BJHIKXHVCXFQLS-PYWDMBMJSA-N

Synonyms: (3R,4S,5R)-1,3,4,5,6-pentahydroxyhexan-2-one; keto-D-sorbose; D-sorbose; DL-Sorbose; xylo-Hexulose

KEGG C01452; MetaCyc CPD-9570, D-sorbose; ChEBI 13022; BiGG srb__L

Formed in:
- Sorbose [outside] <=> Sorbose [inside] (rxn13125)
- H2O [inside] + ATP [inside] + Sorbose [outside] => ADP [inside] + Phosphate [inside] + H+ [inside] + Sorbose [inside] (rxn18433, EC 3.6.3.17)
- NAD + D-Iditol <=> NADH + H+ + Sorbose (rxn19371, EC 1.1.1.15)
- H+ [outside] + Sorbose [outside] <=> H+ [inside] + Sorbose [inside] (rxn29617)
- D-Tagatose <=> Sorbose (rxn45222)